Pathway figure: Sphingosine-1-phosphate in endothelial barrier function
Paper: The role of sphingosine-1-phosphate in endothelial barrier function. Brent A. Wilkerson, et al. Biochim Biophys Acta. ;1841(10):1403-1412. PMC4169319, Figure 1

Caption: In response to S1P, the S1PR1 signaling pathway may increase endothelial barrier function by stimulating actin-dependent outward spreading of endothelial cells and suppressing cellular contractility. Arrows, induction; bar-headed lines, inhibition.
